Type: complex
Organism: Homo sapiens

Targets:
[this complex] up-regulates the activity of ZAP70 by binding. PMID 1423621
[this complex] is a component of TCR (complex). PMID 12507424
[this complex] up-regulates the activity of NCK1 by relocalization. PMID 12110186

Regulator: CD3
Identifier: SIGNOR-C432
Members: CD3D, CD3E, CD3G, CD247